Stilbene, coumarine and lignin synthesis in Homo sapiens
Subsystem of Recon3D, a genome-scale metabolic model of Homo sapiens, version 3.01. It holds 2 reactions and 2 genes.

1. Beta-D-Glucosyl-2-Coumarinate Glucohydrolase, EC 3.2.1.21
   H2O + Cis-Beta-D-Glucosyl-2-Hydroxycinnamate -> H+ + D-Glucose + Cis-2-Coumarate  (cytosol)
   Genes: GBA3
   Evidence: PMID 6796580

2. 4-Coumarate:Oxygen Oxidoreductase, EC 1.14.18.1
   Oxygen + 2 Trans-4-Coumarate -> 2 Trans-Caffeate  (cytosol)
   Genes: TYR